Ankrah2021 - Genome scale metabolic model of Drosophila gut microbe Acetobacter pomorum (BioModels MODEL2002040003): Purine metabolism (IMP biosynthesis)
Organism: Acetobacter pomorum
6 reactions and 5 genes.

1. Phosphoribosylaminoimidazole carboxylase, EC 6.3.4.18
   5-amino-1-(5-phospho-D-ribosyl)imidazole + ATP + Bicarbonate -> 5-phosphoribosyl-5-carboxyaminoimidazole + ADP + H+ + Phosphate  (cytoplasm)
   Genes: ApDm4_0775 and ApDm4_0776

2. Phosphoribosylaminoimidazole carboxylase (mutase rxn), EC 5.4.99.18
   5-phosphoribosyl-5-carboxyaminoimidazole <-> 5-amino-1-(5-phospho-D-ribosyl)imidazole-4-carboxylate  (cytoplasm)
   Genes: ApDm4_0775 and ApDm4_0776

3. Phosphoribosylaminoimidazolesuccinocarboxamide synthase, EC 6.3.2.6
   5-amino-1-(5-phospho-D-ribosyl)imidazole-4-carboxylate + L-Aspartate + ATP -> (S)-2-[5-Amino-1-(5-phospho-D-ribosyl)imidazole-4-carboxamido]succinate + ADP + H+ + Phosphate  (cytoplasm)
   Genes: ApDm4_0610

4. Adenylosuccinate lyase, EC 4.3.2.2
   (S)-2-[5-Amino-1-(5-phospho-D-ribosyl)imidazole-4-carboxamido]succinate <-> 5-Amino-1-(5-Phospho-D-ribosyl)imidazole-4-carboxamide + Fumarate  (cytoplasm)
   Genes: ApDm4_0609

5. Phosphoribosylaminoimidazolecarboxamide formyltransferase, EC 2.1.2.3
   10-Formyltetrahydrofolate + 5-Amino-1-(5-Phospho-D-ribosyl)imidazole-4-carboxamide <-> 5-Formamido-1-(5-phospho-D-ribosyl)imidazole-4-carboxamide + 5,6,7,8-Tetrahydrofolate  (cytoplasm)
   Genes: ApDm4_0444

6. IMP cyclohydrolase, EC 3.5.4.10
   5-Formamido-1-(5-phospho-D-ribosyl)imidazole-4-carboxamide <-> H2O + IMP  (cytoplasm)
   Genes: ApDm4_0444

Genes: ApDm4_0775, ApDm4_0776, ApDm4_0610, ApDm4_0609, ApDm4_0444